NSCLC-pathway
Systems pharmacology dissection of Epimedium targeting tumor microenvironment to enhance cytotoxic T lymphocyte responses in lung cancer. Chao Huang, et al. Aging (Albany NY). 2021 Jan 31;13(2):2912-2940. PMC7880341, F5

The NSCLC-pathway. Distribution of protein targets of Epimedium on the compressed ‘NSCLC-pathway’. Three pathways (VEGF, TNF, PI3K-AKT Signaling Pathway) form the compressed NSCLC pathway. Yellow rectangle remark targets on the NSCLC pathway, blue rectangle represent targets of active compounds and dark blue rectangle represent therapeutic modules. Solid arrows indicate activation, T-arrows indicate inhibition and dotted arrows indicate indirect effect.

Candidate Homo sapiens genes, from OCR of the figure and alias matching: RAF1, MT-CO2, CASP9, RAC1, MEI1, TNF, TRADD, IK, LTA
